a 5'-end (5'-triphosphoguanosine)-(purine-ribonucleoside) in mRNA (cpd42451) in ModelSEED biochemistry

Formed in:
- GDP + H+ + a 5'-end triphospho-(purine-ribonucleoside) in mRNA <=> PPi + a 5'-end (5'-triphosphoguanosine)-(purine-ribonucleoside) in mRNA (rxn52250)
- GTP + H+ + a 5'-end diphospho-(purine-ribonucleoside) in mRNA <=> PPi + a 5'-end (5'-triphosphoguanosine)-(purine-ribonucleoside) in mRNA (rxn53731)
- 2 H+ + a 5'-end diphospho-(purine-ribonucleoside) in mRNA + N(epsilon)-GMP-L-lysyl-[protein] <=> a 5'-end (5'-triphosphoguanosine)-(purine-ribonucleoside) in mRNA + L-lysyl-[protein] (rxn53735)
Consumed in:
- S-Adenosyl-L-methionine + a 5'-end (5'-triphosphoguanosine)-(purine-ribonucleoside) in mRNA <=> S-Adenosyl-homocysteine + a 5'-end (N(7)-methyl 5'-triphosphoguanosine)-(purine-ribonucleoside) in mRNA (rxn48672)